Acetaminophen (cpd04176) in ModelSEED biochemistry

formula C8H9NO2, charge 0, mass 151.0; SMILES CC(=O)Nc1ccc(O)cc1; InChIKey RZVAJINKPMORJF-UHFFFAOYSA-N

Synonyms: 4'-hydroxyacetanilide; 4-(acetylamino)phenol; 4-acetamidophenol; N-acetyl-4-aminophenol; N-acetyl-p-aminophenol; N-acetyl-para-aminophenol; APAP; Acenol

KEGG C06804; MetaCyc CPD-7669

Formed in:
- O2 + Phenacetin + Reduced flavin <=> H2O + H+ + Acetaldehyde + Acetaminophen + Flavin (rxn47801)
Consumed in:
- H2O + Acetaminophen <=> Acetate + H+ + p-Aminophenol (rxn45058)